Jasmonic acid biosynthesis
KEGG module M00113
Class: Pathway modules > Lipid metabolism > Lipid metabolism

## Reaction steps
1. (9Z,12Z,15Z)-Octadecatrienoic acid => 13(S)-HPOT. (9Z,12Z,15Z)-Octadecatrienoic acid + Oxygen <=> 13(S)-HPOT (R07869, EC 1.13.11.12); catalysed by lipoxygenase (LOX2S, K00454). Genes: Arabidopsis LOX3, LOX6, LOX4, LOX2.
2. 13(S)-HPOT => (9Z,15Z)-(13S)-12,13-Epoxyoctadeca-9,11,15-trienoic acid. 13(S)-HPOT <=> (9Z,15Z)-(13S)-12,13-Epoxyoctadeca-9,11,15-trienoic acid + H2O (R07863, EC 4.2.1.92); catalysed by hydroperoxide dehydratase (AOS, CYP74A, K01723). Genes: Arabidopsis AOS.
3. (9Z,15Z)-(13S)-12,13-Epoxyoctadeca-9,11,15-trienoic acid => (9S,13S,15Z)-12-Oxophyto-10,15-dienoate. (9Z,15Z)-(13S)-12,13-Epoxyoctadeca-9,11,15-trienoic acid <=> (9S,13S,15Z)-12-Oxophyto-10,15-dienoate (R03402, EC 5.3.99.6); catalysed by allene oxide cyclase (AOC, K10525). Genes: Arabidopsis AOC4, AOC1, AOC2, AOC3.
4. (9S,13S,15Z)-12-Oxophyto-10,15-dienoate => (9S,13S,15Z)-12-Oxo-10,11-dihydrophyto-15-enoate. (9S,13S,15Z)-12-Oxo-10,11-dihydrophyto-15-enoate + NADP+ <=> (9S,13S,15Z)-12-Oxophyto-10,15-dienoate + NADPH + H+ (R03401, EC 1.3.1.42); catalysed by 12-oxophytodienoic acid reductase (OPR, K05894). Genes: Arabidopsis AT1G09400, AT1G18020, OPR1, OPR2, OPR3.
5. (9S,13S,15Z)-12-Oxo-10,11-dihydrophyto-15-enoate => OPC8-CoA. ATP + (9S,13S,15Z)-12-Oxo-10,11-dihydrophyto-15-enoate + CoA <=> AMP + Diphosphate + OPC8-CoA (R07887, EC 6.2.1.-); catalysed by OPC-8:0 CoA ligase 1 (OPCL1, K10526). Genes: Arabidopsis AT1G20480, AT1G20490, AT1G20500, OPCL1, 4CL8.
6. OPC8-CoA => trans-2-Enoyl-OPC8-CoA. OPC8-CoA + FAD <=> trans-2-Enoyl-OPC8-CoA + FADH2 (R07888, EC 1.3.3.6); catalysed by acyl-CoA oxidase (ACOX1_3, POX1, K00232). Genes: human ACOX1, ACOX3; budding yeast POX1; Arabidopsis ACX3, ACX6, ACX5, AT3G06690, ACX4, ACX1, ACX2.
7. trans-2-Enoyl-OPC8-CoA => 3-Oxo-OPC8-CoA. 3-Hydroxy-OPC8-CoA <=> trans-2-Enoyl-OPC8-CoA + H2O (R07889, EC 4.2.1.17, 4.2.1.74); catalysed by enoyl-CoA hydratase/3-hydroxyacyl-CoA dehydrogenase (MFP2, K10527). Genes: Arabidopsis MFP2, AIM1. Alternatively: 3-Hydroxy-OPC8-CoA + NAD+ <=> 3-Oxo-OPC8-CoA + NADH + H+ (R07890, EC 1.1.1.211, 1.1.1.35); catalysed by enoyl-CoA hydratase/3-hydroxyacyl-CoA dehydrogenase (MFP2, K10527). Genes: Arabidopsis MFP2, AIM1.
8. 3-Oxo-OPC8-CoA => OPC6-CoA. OPC6-CoA + Acetyl-CoA <=> CoA + 3-Oxo-OPC8-CoA (R07891, EC 2.3.1.16); catalysed by acetyl-CoA acyltransferase 1 (ACAA1, POT1, K07513). Genes: human ACAA1; budding yeast POT1; Arabidopsis PKT4, PKT3, KAT5.
9. OPC6-CoA => trans-2-Enoyl-OPC6-CoA. OPC6-CoA + FAD <=> trans-2-Enoyl-OPC6-CoA + FADH2 (R07892, EC 1.3.3.6); catalysed by acyl-CoA oxidase (ACOX1_3, POX1, K00232). Genes: human ACOX1, ACOX3; budding yeast POX1; Arabidopsis ACX3, ACX6, ACX5, AT3G06690, ACX4, ACX1, ACX2.
10. trans-2-Enoyl-OPC6-CoA => 3-Oxo-OPC6-CoA. 3-Hydroxy-OPC6-CoA <=> trans-2-Enoyl-OPC6-CoA + H2O (R07893, EC 4.2.1.17, 4.2.1.74); catalysed by enoyl-CoA hydratase/3-hydroxyacyl-CoA dehydrogenase (MFP2, K10527). Genes: Arabidopsis MFP2, AIM1. Alternatively: 3-Hydroxy-OPC6-CoA + NAD+ <=> 3-Oxo-OPC6-CoA + NADH + H+ (R07894, EC 1.1.1.211, 1.1.1.35); catalysed by enoyl-CoA hydratase/3-hydroxyacyl-CoA dehydrogenase (MFP2, K10527). Genes: Arabidopsis MFP2, AIM1.
11. 3-Oxo-OPC6-CoA => OPC4-CoA. OPC4-CoA + Acetyl-CoA <=> CoA + 3-Oxo-OPC6-CoA (R07895, EC 2.3.1.16); catalysed by acetyl-CoA acyltransferase 1 (ACAA1, POT1, K07513). Genes: human ACAA1; budding yeast POT1; Arabidopsis PKT4, PKT3, KAT5.
12. OPC4-CoA => trans-2-Enoyl-OPC4-CoA. OPC4-CoA + FAD <=> trans-2-Enoyl-OPC4-CoA + FADH2 (R07896, EC 1.3.3.6); catalysed by acyl-CoA oxidase (ACOX1_3, POX1, K00232). Genes: human ACOX1, ACOX3; budding yeast POX1; Arabidopsis ACX3, ACX6, ACX5, AT3G06690, ACX4, ACX1, ACX2.
13. trans-2-Enoyl-OPC4-CoA => 3-Oxo-OPC4-CoA. 3-Hydroxy-OPC4-CoA <=> trans-2-Enoyl-OPC4-CoA + H2O (R07897, EC 4.2.1.17, 4.2.1.74); catalysed by enoyl-CoA hydratase/3-hydroxyacyl-CoA dehydrogenase (MFP2, K10527). Genes: Arabidopsis MFP2, AIM1. Alternatively: 3-Hydroxy-OPC4-CoA + NAD+ <=> 3-Oxo-OPC4-CoA + NADH + H+ (R07898, EC 1.1.1.211, 1.1.1.35); catalysed by enoyl-CoA hydratase/3-hydroxyacyl-CoA dehydrogenase (MFP2, K10527). Genes: Arabidopsis MFP2, AIM1.
14. 3-Oxo-OPC4-CoA => (+)-7-Isojasmonic acid CoA. (+)-7-Isojasmonic acid CoA + Acetyl-CoA <=> CoA + 3-Oxo-OPC4-CoA (R07899, EC 2.3.1.16); catalysed by acetyl-CoA acyltransferase 1 (ACAA1, POT1, K07513). Genes: human ACAA1; budding yeast POT1; Arabidopsis PKT4, PKT3, KAT5.
15. (+)-7-Isojasmonic acid CoA => (+)-7-Isojasmonic acid. (+)-7-Isojasmonic acid CoA + H2O <=> CoA + (+)-7-Isojasmonic acid (R07902, EC 3.2.1.-).

## Required orthologs, block by block
1. lipoxygenase (LOX2S, K00454)
2. hydroperoxide dehydratase (AOS, CYP74A, K01723)
3. allene oxide cyclase (AOC, K10525)
4. 12-oxophytodienoic acid reductase (OPR, K05894)
5. OPC-8:0 CoA ligase 1 (OPCL1, K10526)
6. acyl-CoA oxidase (ACOX1_3, POX1, K00232)
7. enoyl-CoA hydratase/3-hydroxyacyl-CoA dehydrogenase (MFP2, K10527)
8. acetyl-CoA acyltransferase 1 (ACAA1, POT1, K07513)
9. a step with no known enzyme

## Logical definition
K00454 K01723 K10525 K05894 K10526 K00232 K10527 K07513 --

## Organisms with the complete set
163 genomes: Plants 163
Including Arabidopsis thaliana (thale cress)

## Pathways
alpha-Linolenic acid metabolism (map00592)
Metabolic pathways (map01100)
Biosynthesis of secondary metabolites (map01110)
